Relations of Homo sapiens REV3L in PhosphoSitePlus, through Pathway Commons

REV3L has its phosphorylation controlled by CHEK2 [PMID 18622427, 24719451].